# Tripeptidyl-peptidase 1 (gene TPP1, UniProt O14773, HMDBP14587); also called TPP-1, Cell growth-inhibiting gene 1 protein, Lysosomal pepstatin-insensitive protease, Tripeptidyl aminopeptidase, Tripeptidyl-peptidase I, LPIC, TPP-I

Organism: Homo sapiens
EC: 3.4.14.9
Specific function: Lysosomal serine protease with tripeptidyl-peptidase I activity (PubMed:11054422, PubMed:19038966, PubMed:19038967). May act as a non-specific lysosomal peptidase which generates tripeptides from the breakdown products produced by lysosomal proteinases (PubMed:11054422, PubMed:19038966, PubMed:19038967). Requires substrates with an unsubstituted N-terminus (PubMed:19038966).
Domains: Peptidase_S8 (PF00082), Pro-kuma_activ (PF09286)

## Pathways
Lysosome (map04142)

## Associated metabolites
Tripeptide

## Gene Ontology
Biological process: lysosome organization; IRE1-mediated unfolded protein response; lysosomal protein catabolic process; protein catabolic process; protein localization to chromosome, telomeric region; epithelial cell differentiation; bone resorption; peptide catabolic process; nervous system development; central nervous system development; neuromuscular process controlling balance; proteolysis; lipid metabolic process
Cellular component: extracellular vesicular exosome; recycling endosome; lysosome; membrane raft; melanosome; Golgi apparatus; lysosomal lumen
Molecular function: peptidase activity; tripeptidyl-peptidase activity; sulfatide binding; lysophosphatidic acid binding; metal ion binding; serine-type endopeptidase activity; serine-type peptidase activity; peptide binding; endopeptidase activity

## References
PMID 19159218, PMID 15489334, PMID 17081065, PMID 12975309, PMID 12643545, PMID 12754519, PMID 19201763, PMID 21269460, PMID 24275569, PMID 25944712, PMID 19941651, PMID 9295267, PMID 9653647, PMID 11054422, PMID 10477428, PMID 19038966, PMID 19038967, PMID 10330339, PMID 10665500, PMID 11339651, PMID 11589012, PMID 11462245, PMID 12376936, PMID 12698559, PMID 14736728, PMID 20340139, PMID 21990111, PMID 23418007